Organism: Homo sapiens
Source: CORUM
Cell line: HeLa cells
Purification: anti tag coimmunoprecipitation; fluorescence microscopy
Reference: PMID 20596670

Subunits (3):
- NIN (ninein): Ninein
- AUNIP (aurora kinase A and ninein interacting protein): Aurora kinase A- and ninein-interacting protein
- AURKA (aurora kinase A): Aurora kinase A

Complex: AUNIP-AURKA-NIN complex
Functions: mitotic spindle assembly
